sulfide-cytochrome-c reductase (flavocytochrome c)
Rhea reaction RHEA:30223

Enzyme classification: EC 1.8.2.3, sulfide-cytochrome-c reductase (flavocytochrome c)
Equation: hydrogen sulfide + 2 Fe(III)-[cytochrome c] = sulfur + 2 Fe(II)-[cytochrome c] + H(+)
Left side:
- hydrogen sulfide [hydrosulfide]: CHEBI:29919; formula HS, charge -1; SMILES [SH-]
- 2 x Fe(III)-[cytochrome c]: GENERIC:14399; reactive part Fe(3+) (CHEBI:29034)
Right side:
- sulfur [sulfur atom]: CHEBI:26833; formula S, charge 0; SMILES [S]
- H(+) [hydron]: CHEBI:15378; formula H, charge 1; SMILES [H+]
- 2 x Fe(II)-[cytochrome c]: GENERIC:10350; reactive part Fe(2+) (CHEBI:29033)
Reaction SMILES (left to right): [H][S-].[Fe+3].[Fe+3]>>S.[Fe+2].[Fe+2].[H+]
Status: approved, chemically balanced.
Gene Ontology function: GO:0070225 sulfide dehydrogenase activity
Cross-references: MetaCyc RXN-8156; KEGG R09499

Enzymes curated in Swiss-Prot (2 proteins, 2 organisms):
- Allochromatium vinosum (strain ATCC 17899 / DSM 180 / NBRC 103801 / NCIMB 10441 / D) (Chromatium vinosum): fccB, Sulfide dehydrogenase [flavocytochrome c] flavoprotein chain (Q06530; experimental; PMID:222744)
- Chlorobaculum thiosulfatiphilum (Chlorobium limicola f.sp. thiosulfatophilum): Sulfide dehydrogenase [flavocytochrome c] flavoprotein chain (P20161)

Literature: PMID:6301383, PMID:4357558, PMID:222744
